Target: hsa-miR-3120
Organism: Homo sapiens
Identifier: MIMAT0014982

Regulation collected from pathway and interaction resources:
- HIF1A (Hypoxia-inducible factor 1-alpha) induces transcription of hsa-miR-3120 [TransmiR; PMID 24011070]
- MRTFA (Myocardin-related transcription factor A) induces transcription of hsa-miR-3120 [TransmiR; PMID 23764775]
- SRF (Serum response factor) induces transcription of hsa-miR-3120 [TransmiR; PMID 23764775]
- TWIST1 (Twist-related protein 1) induces transcription of hsa-miR-3120 [TransmiR; PMID 24011070]